Asbestos, Crocidolite (part 2 of 2)
Mus musculus, Comparative Toxicogenomics Database, MeSH D017638

- AG 1879 inhibits the reaction [Asbestos, Crocidolite results in increased expression of JUN mRNA] (PMID 14737115)
- Buthionine Sulfoximine promotes the reaction [Asbestos, Crocidolite results in increased expression of JUN mRNA] (PMID 15520183)
- Glutathione inhibits the reaction [Asbestos, Crocidolite results in increased expression of JUN mRNA] (PMID 15520183)
- MAPK7 protein affects the reaction [Asbestos, Crocidolite results in increased expression of JUN mRNA] (PMID 14737115)
- RTKI cpd inhibits the reaction [Asbestos, Crocidolite results in increased expression of JUN mRNA] (PMID 12154012)
- Acetylcysteine inhibits the reaction [Asbestos, Crocidolite results in increased expression of JUNB mRNA] (PMID 15520183)
- Buthionine Sulfoximine promotes the reaction [Asbestos, Crocidolite results in increased expression of JUNB mRNA] (PMID 15520183)
- Glutathione inhibits the reaction [Asbestos, Crocidolite results in increased expression of JUNB mRNA] (PMID 15520183)
- Asbestos, Crocidolite inhibits the reaction [SPARC gene mutant form results in increased expression of KBTBD11 mRNA] (PMID 19446018)
- MAP2K1 protein affects the reaction [Asbestos, Crocidolite results in increased expression of SCGB1A1 mRNA] (PMID 18192500)
- MAP2K1 protein affects the reaction [Asbestos, Crocidolite results in increased phosphorylation of MAPK1 protein] (PMID 18192500)
- MAP2K1 protein affects the reaction [Asbestos, Crocidolite results in increased phosphorylation of MAPK3 protein] (PMID 18192500)
- 2-(2-amino-3-methoxyphenyl)-4H-1-benzopyran-4-one inhibits the reaction [Asbestos, Crocidolite results in increased phosphorylation of MAPK1 protein] (PMID 14737115)
- Antigens, Polyomavirus Transforming promotes the reaction [Asbestos, Crocidolite results in increased phosphorylation of MAPK1 protein] (PMID 24130165)
- Asbestos, Crocidolite results in increased phosphorylation of and affects the localization of MAPK1 protein (PMID 15374964)
- RTKI cpd inhibits the reaction [Asbestos, Crocidolite results in increased phosphorylation of MAPK1 protein] (PMID 14737115)
- SRC protein affects the reaction [Asbestos, Crocidolite results in increased phosphorylation of MAPK1 protein] (PMID 14737115)
- 2-(2-amino-3-methoxyphenyl)-4H-1-benzopyran-4-one inhibits the reaction [Asbestos, Crocidolite results in increased phosphorylation of MAPK3 protein] (PMID 14737115)
- Antigens, Polyomavirus Transforming promotes the reaction [Asbestos, Crocidolite results in increased phosphorylation of MAPK3 protein] (PMID 24130165)
- Asbestos, Crocidolite results in increased phosphorylation of and affects the localization of MAPK3 protein (PMID 15374964)
- RTKI cpd inhibits the reaction [Asbestos, Crocidolite results in increased phosphorylation of MAPK3 protein] (PMID 14737115)
- SRC protein affects the reaction [Asbestos, Crocidolite results in increased phosphorylation of MAPK3 protein] (PMID 14737115)
- AG 1879 inhibits the reaction [Asbestos, Crocidolite results in increased phosphorylation of MAPK7 protein] (PMID 14737115)
- Asbestos, Crocidolite inhibits the reaction [SPARC gene mutant form results in increased expression of MAPKAPK5 mRNA] (PMID 19446018)
- Asbestos, Crocidolite inhibits the reaction [SPARC gene mutant form results in increased expression of MORF4L1 mRNA] (PMID 19446018)
- NOS2 gene mutant form inhibits the reaction [Asbestos, Crocidolite results in increased activity of MPO protein] (PMID 12160931)
- NF2 gene mutant form results in increased susceptibility to Asbestos, Crocidolite (PMID 12802287, 16166281)
- Asbestos, Crocidolite results in increased activity of [NFKB1 protein binds to RELA protein] (PMID 12162423)
- Iron inhibits the reaction [Asbestos, Crocidolite results in increased expression of NOS2 mRNA] (PMID 11461780)
- Iron inhibits the reaction [Asbestos, Crocidolite results in increased expression of NOS2 protein] (PMID 11461780)
- NOS2 gene mutant form inhibits the reaction [Asbestos, Crocidolite results in increased expression of TNF mRNA] (PMID 12160931)
- NOS2 gene mutant form inhibits the reaction [Asbestos, Crocidolite results in increased secretion of TNF protein] (PMID 12160931)
- secoisolariciresinol diglucoside promotes the reaction [Asbestos, Crocidolite results in increased expression of NQO1 mRNA] (PMID 26938529)
- secoisolariciresinol diglucoside promotes the reaction [Asbestos, Crocidolite results in increased expression of NQO1 protein] (PMID 26938529)
- OGG1 protein mutant form promotes the reaction [Asbestos, Crocidolite results in increased expression of TRP53 protein] (PMID 24918270)
- OGG1 protein mutant form results in increased susceptibility to Asbestos, Crocidolite (PMID 24918270)
- Acetylcysteine inhibits the reaction [Asbestos, Crocidolite results in increased expression of PRL2C2 mRNA] (PMID 9006111)
- Asbestos, Crocidolite inhibits the reaction [SPARC gene mutant form results in increased expression of RECQL mRNA] (PMID 19446018)
- Asbestos, Crocidolite inhibits the reaction [SPARC gene mutant form results in increased expression of SAA3 mRNA] (PMID 19446018)
- Asbestos, Crocidolite inhibits the reaction [SPARC gene mutant form results in increased expression of SAR1B mRNA] (PMID 19446018)
- Asbestos, Crocidolite inhibits the reaction [SPARC gene mutant form results in decreased expression of SFTPC mRNA] (PMID 19446018)
- SOD1 protein promotes the reaction [Asbestos, Crocidolite results in increased expression of TNF protein] (PMID 14962975)
- SOD2 protein results in decreased susceptibility to Asbestos, Crocidolite (PMID 8818626)
- Asbestos, Crocidolite affects the expression of and affects the activity of SOD3 protein (PMID 15298984)
- SOD3 protein affects the susceptibility to Asbestos, Crocidolite (PMID 18165226)
- Asbestos, Crocidolite inhibits the reaction [SPARC gene mutant form results in increased expression of ZNHIT2 mRNA] (PMID 19446018)
- SPARC protein results in increased susceptibility to Asbestos, Crocidolite (PMID 19446018)
- Lignans inhibits the reaction [Asbestos, Crocidolite results in increased expression of TGFB1 protein] (PMID 26678224)
- 2-thiomalic acid promotes the reaction [Asbestos, Crocidolite results in increased secretion of TNF protein] (PMID 10486238)
- Deferoxamine inhibits the reaction [Asbestos, Crocidolite results in increased secretion of TNF protein] (PMID 10486238)
- Ditiocarb inhibits the reaction [Asbestos, Crocidolite results in increased secretion of TNF protein] (PMID 10486238)
- formic acid inhibits the reaction [Asbestos, Crocidolite results in increased secretion of TNF protein] (PMID 10486238)
- Lignans inhibits the reaction [Asbestos, Crocidolite results in increased expression of TNF protein] (PMID 26678224)
- TRP53 gene mutant form results in increased susceptibility to Asbestos, Crocidolite (PMID 12151629, 18303189)
- TRP53 protein affects the susceptibility to Asbestos, Crocidolite (PMID 9400702)

Effects on cell and tissue processes:
- Asbestos, Crocidolite results in increased apoptotic process, in Pulmonary Alveoli, Cell Line (PMID 15374964)
- Asbestos, Crocidolite results in increased apoptotic process, in Pulmonary Alveoli, Epithelial Cells, Cell Line (PMID 11306433)
- 3-aminobenzamide inhibits the reaction [Asbestos, Crocidolite results in increased cell death], in Macrophages (PMID 2540689)
- Asbestos, Crocidolite results in increased cell death, in Macrophages (PMID 2540689)
- Asbestos, Crocidolite results in increased cell death, in NIH 3T3 Cells (PMID 16356492)
- Asbestos, Crocidolite results in increased cell death, in Epidermis, Cell Line, Transformed (PMID 16356492)
- Asbestos, Crocidolite results in increased cell death, in Monocytes, Cell Line (PMID 15006637)
- Deferoxamine inhibits the reaction [Asbestos, Crocidolite results in increased cell death], in Macrophages (PMID 2540689)
- SOD1 protein inhibits the reaction [Asbestos, Crocidolite results in increased cell death], in Macrophages (PMID 2540689)
- Asbestos, Crocidolite results in decreased cellular metabolic process, in Embryo, Mammalian, Fibroblasts, Cell Line (PMID 9006111)
- Asbestos, Crocidolite results in increased cellular response to DNA damage stimulus, in Monocytes, Cell Line (PMID 15006637)
- Asbestos, Crocidolite results in increased collagen fibril organization, in Lung (PMID 17849262)
- Imatinib Mesylate inhibits the reaction [Asbestos, Crocidolite results in increased collagen fibril organization], in Lung (PMID 17849262)
- 2-(2-amino-3-methoxyphenyl)-4H-1-benzopyran-4-one inhibits the reaction [Asbestos, Crocidolite results in increased DNA biosynthetic process], in Lung, Epithelial Cells, Cell Line (PMID 14737115)
- AG 1879 inhibits the reaction [Asbestos, Crocidolite results in increased DNA biosynthetic process], in Lung, Epithelial Cells, Cell Line (PMID 14737115)
- Asbestos, Crocidolite results in increased DNA biosynthetic process, in Epidermis, Cell Line, Transformed (PMID 16356492)
- Asbestos, Crocidolite results in increased DNA biosynthetic process, in Lung, Epithelial Cells, Cell Line (PMID 14737115)
- MAP2K1 protein affects the reaction [Asbestos, Crocidolite results in increased DNA biosynthetic process], in Lung, Epithelial Cells, Cell Line (PMID 14737115)
- Asbestos, Crocidolite results in increased inflammatory response, in Peritoneum (PMID 28056339)
- CASP1 protein affects the reaction [Asbestos, Crocidolite results in increased inflammatory response], in Peritoneum (PMID 28056339)
- Asbestos, Crocidolite results in increased lactate dehydrogenase activity, in Lung (PMID 29279043)
- Asbestos, Crocidolite results in increased leukocyte chemotaxis involved in inflammatory response, in Lung (PMID 15298984, 17849262)
- Asbestos, Crocidolite results in increased leukocyte migration involved in inflammatory response, in Lung (PMID 29279043)
- Asbestos, Crocidolite results in increased lipid catabolic process, in Epidermis, Cell Line, Transformed (PMID 16356492)
- Vitamin E inhibits the reaction [Asbestos, Crocidolite results in increased lipid catabolic process], in Epidermis, Cell Line, Transformed (PMID 16356492)
- Asbestos, Crocidolite results in increased lipid oxidation, in Macrophages, Peritoneal, Cells, Cultured (PMID 26938529)
- Asbestos, Crocidolite results in increased lipid oxidation, in Peritoneal Cavity (PMID 26678224)
- [Asbestos, Crocidolite results in increased lipid oxidation] which results in increased abundance of 8-epi-prostaglandin F2alpha, in Macrophages, Peritoneal, Cells, Cultured (PMID 26938529)
- [Asbestos, Crocidolite results in increased lipid oxidation] which results in increased abundance of Malondialdehyde, in Macrophages, Peritoneal, Cells, Cultured (PMID 26938529)
- [Asbestos, Crocidolite results in increased lipid oxidation] which results in increased abundance of Malondialdehyde, in Peritoneal Cavity (PMID 26678224)
- Lignans inhibits the reaction [Asbestos, Crocidolite results in increased lipid oxidation], in Peritoneal Cavity (PMID 26678224)
- Lignans inhibits the reaction [[Asbestos, Crocidolite results in increased lipid oxidation] which results in increased abundance of Malondialdehyde], in Peritoneal Cavity (PMID 26678224)
- secoisolariciresinol diglucoside inhibits the reaction [Asbestos, Crocidolite results in increased lipid oxidation], in Macrophages, Peritoneal, Cells, Cultured (PMID 26938529)
- secoisolariciresinol diglucoside inhibits the reaction [[Asbestos, Crocidolite results in increased lipid oxidation] which results in increased abundance of 8-epi-prostaglandin F2alpha], in Macrophages, Peritoneal, Cells, Cultured (PMID 26938529)
- secoisolariciresinol diglucoside inhibits the reaction [[Asbestos, Crocidolite results in increased lipid oxidation] which results in increased abundance of Malondialdehyde], in Macrophages, Peritoneal, Cells, Cultured (PMID 26938529)
- Asbestos, Crocidolite results in increased lymphocyte chemotaxis, in Lung, Lymphocytes (PMID 26839332)
- Asbestos, Crocidolite results in increased membrane lipid catabolic process, in Macrophages (PMID 2540689)
- Deferoxamine inhibits the reaction [Asbestos, Crocidolite results in increased membrane lipid catabolic process], in Macrophages (PMID 2540689)
- SOD1 protein inhibits the reaction [Asbestos, Crocidolite results in increased membrane lipid catabolic process], in Macrophages (PMID 2540689)
- Vitamin E inhibits the reaction [Asbestos, Crocidolite results in increased membrane lipid catabolic process], in Macrophages (PMID 2540689)
- Asbestos, Crocidolite results in increased mitochondrial DNA catabolic process, in Alveolar Epithelial Cells (PMID 24918270)
- OGG1 protein mutant form promotes the reaction [Asbestos, Crocidolite results in increased mitochondrial DNA catabolic process], in Alveolar Epithelial Cells (PMID 24918270)
- Asbestos, Crocidolite affects mitotic cell cycle, in Pulmonary Alveoli, Cell Line (PMID 15374964)
- [[Antigens, Polyomavirus Transforming co-treated with Asbestos, Crocidolite] results in decreased response to antineoplastic agent] inhibits the reaction [Cisplatin results in increased positive regulation of apoptotic process], in Peritoneum, Epithelial Cells, Cells, Cultured (PMID 24130165)
- [[Antigens, Polyomavirus Transforming co-treated with Asbestos, Crocidolite] results in decreased response to antineoplastic agent] inhibits the reaction [Gemcitabine results in increased positive regulation of apoptotic process], in Peritoneum, Epithelial Cells, Cells, Cultured (PMID 24130165)
- Antigens, Polyomavirus Transforming inhibits the reaction [Asbestos, Crocidolite promotes the reaction [Cisplatin results in increased positive regulation of apoptotic process]], in Peritoneum, Epithelial Cells, Cells, Cultured (PMID 24130165)
- Antigens, Polyomavirus Transforming inhibits the reaction [Asbestos, Crocidolite promotes the reaction [Gemcitabine results in increased positive regulation of apoptotic process]], in Peritoneum, Epithelial Cells, Cells, Cultured (PMID 24130165)
- Antigens, Polyomavirus Transforming inhibits the reaction [Asbestos, Crocidolite promotes the reaction [Hydrogen Peroxide results in increased positive regulation of apoptotic process]], in Peritoneum, Epithelial Cells, Cells, Cultured (PMID 24130165)
- Antigens, Polyomavirus Transforming promotes the reaction [Asbestos, Crocidolite results in increased positive regulation of apoptotic process], in Peritoneum, Epithelial Cells, Cells, Cultured (PMID 24130165)
- Asbestos, Crocidolite promotes the reaction [Cisplatin results in increased positive regulation of apoptotic process], in Peritoneum, Epithelial Cells, Cells, Cultured (PMID 24130165)
- Asbestos, Crocidolite promotes the reaction [Gemcitabine results in increased positive regulation of apoptotic process], in Peritoneum, Epithelial Cells, Cells, Cultured (PMID 24130165)
- Asbestos, Crocidolite promotes the reaction [Hydrogen Peroxide results in increased positive regulation of apoptotic process], in Peritoneum, Epithelial Cells, Cells, Cultured (PMID 24130165)
- Asbestos, Crocidolite results in increased positive regulation of apoptotic process, in Alveolar Epithelial Cells (PMID 24918270)
- Asbestos, Crocidolite results in increased positive regulation of apoptotic process, in Peritoneum, Epithelial Cells, Cells, Cultured (PMID 24130165)
- OGG1 protein mutant form promotes the reaction [Asbestos, Crocidolite results in increased positive regulation of apoptotic process], in Alveolar Epithelial Cells (PMID 24918270)
- Asbestos, Crocidolite results in decreased positive regulation of B cell chemotaxis, in Peritoneal Cavity, Leukocytes (PMID 26119930)
- Asbestos, Crocidolite results in increased positive regulation of cell death, in Macrophages, Peritoneal, Cells, Cultured (PMID 26938529)
- Asbestos, Crocidolite results in increased positive regulation of cell death, in RAW 264.7 Cells (PMID 23917077)
- secoisolariciresinol diglucoside inhibits the reaction [Asbestos, Crocidolite results in increased positive regulation of cell death], in Macrophages, Peritoneal, Cells, Cultured (PMID 26938529)
- Asbestos, Crocidolite results in increased positive regulation of cellular extravasation, in Peritoneal Cavity, Leukocytes (PMID 26119930, 26678224)
- Lignans inhibits the reaction [Asbestos, Crocidolite results in increased positive regulation of cellular extravasation], in Peritoneal Cavity, Leukocytes (PMID 26678224)
- Asbestos, Crocidolite inhibits the reaction [Cisplatin results in increased positive regulation of cellular senescence], in Peritoneum, Epithelial Cells, Cells, Cultured (PMID 24130165)
- Asbestos, Crocidolite results in increased positive regulation of collagen biosynthetic process, in Bronchioles (PMID 24918270)
- OGG1 protein mutant form promotes the reaction [Asbestos, Crocidolite results in increased positive regulation of collagen biosynthetic process], in Bronchioles (PMID 24918270)
- Asbestos, Crocidolite results in increased positive regulation of DNA-binding transcription factor activity, in Lung (PMID 26368635)
- Asbestos, Crocidolite results in increased positive regulation of DNA-binding transcription factor activity, in Epidermis, Cell Line (PMID 26368635)
- Asbestos, Crocidolite results in increased positive regulation of DNA-binding transcription factor activity, in Lung, Epithelium (PMID 26368630)
- Aspirin inhibits the reaction [Asbestos, Crocidolite results in increased positive regulation of DNA-binding transcription factor activity], in Lung (PMID 26368635)
- Aspirin inhibits the reaction [Asbestos, Crocidolite results in increased positive regulation of DNA-binding transcription factor activity], in Epidermis, Cell Line (PMID 26368635)
- Asbestos, Crocidolite promotes the reaction [Antigens, Polyomavirus Transforming results in increased positive regulation of DNA biosynthetic process], in Peritoneum, Epithelial Cells, Cells, Cultured (PMID 24130165)
- Asbestos, Crocidolite results in increased positive regulation of epithelial cell proliferation, in Pulmonary Alveoli, Epithelium (PMID 26839332)
- Asbestos, Crocidolite results in increased positive regulation of epithelial cell proliferation, in Bronchioles, Epithelium (PMID 26839332)
- [Antigens, Polyomavirus Transforming co-treated with Asbestos, Crocidolite] results in decreased positive regulation of hydrogen peroxide-mediated programmed cell death, in Peritoneum, Epithelial Cells, Cells, Cultured (PMID 24130165)
- Asbestos, Crocidolite results in decreased positive regulation of macrophage chemotaxis, in Peritoneal Cavity, Leukocytes (PMID 26119930)
- Asbestos, Crocidolite results in increased positive regulation of macrophage chemotaxis, in Lung, Macrophages, Alveolar (PMID 26839332)
- Asbestos, Crocidolite results in increased positive regulation of macrophage chemotaxis, in Peritoneal Cavity (PMID 26678224)
- Lignans inhibits the reaction [Asbestos, Crocidolite results in increased positive regulation of macrophage chemotaxis], in Peritoneal Cavity (PMID 26678224)
- Asbestos, Crocidolite results in increased positive regulation of necrotic cell death, in Peritoneum, Epithelial Cells, Cells, Cultured (PMID 24130165)
- Asbestos, Crocidolite results in increased positive regulation of neutrophil chemotaxis, in Peritoneal Cavity (PMID 26678224)
- Asbestos, Crocidolite results in increased positive regulation of neutrophil chemotaxis, in Peritoneal Cavity, Leukocytes (PMID 26119930)
- Lignans inhibits the reaction [Asbestos, Crocidolite results in increased positive regulation of neutrophil chemotaxis], in Peritoneal Cavity (PMID 26678224)
- Asbestos, Crocidolite results in increased positive regulation of neutrophil extravasation, in Lung, Neutrophils (PMID 26839332)
- Asbestos, Crocidolite results in increased positive regulation of nitric oxide biosynthetic process, in Peritoneal Cavity (PMID 26678224)
- [Asbestos, Crocidolite results in increased positive regulation of nitric oxide biosynthetic process] which results in increased abundance of Nitrites, in Peritoneal Cavity (PMID 26678224)
- Lignans inhibits the reaction [Asbestos, Crocidolite results in increased positive regulation of nitric oxide biosynthetic process], in Peritoneal Cavity (PMID 26678224)
- Lignans inhibits the reaction [[Asbestos, Crocidolite results in increased positive regulation of nitric oxide biosynthetic process] which results in increased abundance of Nitrites], in Peritoneal Cavity (PMID 26678224)
- Asbestos, Crocidolite results in increased positive regulation of protein import into nucleus, in Macrophages, Peritoneal, Cells, Cultured (PMID 26938529)
- [Asbestos, Crocidolite results in increased positive regulation of protein import into nucleus] which affects the localization of NFE2L2 protein, in Macrophages, Peritoneal, Cells, Cultured (PMID 26938529)
- secoisolariciresinol diglucoside promotes the reaction [Asbestos, Crocidolite results in increased positive regulation of protein import into nucleus], in Macrophages, Peritoneal, Cells, Cultured (PMID 26938529)
- secoisolariciresinol diglucoside promotes the reaction [[Asbestos, Crocidolite results in increased positive regulation of protein import into nucleus] which affects the localization of NFE2L2 protein], in Macrophages, Peritoneal, Cells, Cultured (PMID 26938529)
- Asbestos, Crocidolite results in increased positive regulation of reactive oxygen species biosynthetic process, in Macrophages, Peritoneal, Cells, Cultured (PMID 26938529)
- [Asbestos, Crocidolite results in increased positive regulation of reactive oxygen species biosynthetic process] which results in increased secretion of Hydrogen Peroxide, in Macrophages, Peritoneal, Cells, Cultured (PMID 26938529)
- secoisolariciresinol diglucoside inhibits the reaction [Asbestos, Crocidolite results in increased positive regulation of reactive oxygen species biosynthetic process], in Macrophages, Peritoneal, Cells, Cultured (PMID 26938529)
- secoisolariciresinol diglucoside inhibits the reaction [[Asbestos, Crocidolite results in increased positive regulation of reactive oxygen species biosynthetic process] which results in increased secretion of Hydrogen Peroxide], in Macrophages, Peritoneal, Cells, Cultured (PMID 26938529)
- Asbestos, Crocidolite results in increased reactive oxygen species biosynthetic process, in Monocytes, Cell Line (PMID 15006637)
- Asbestos, Crocidolite results in increased reactive oxygen species biosynthetic process, in RAW 264.7 Cells (PMID 12023366)
- [Antigens, Polyomavirus Transforming co-treated with Asbestos, Crocidolite] results in decreased response to antineoplastic agent, in Peritoneum, Epithelial Cells, Cells, Cultured (PMID 24130165)
- [[Antigens, Polyomavirus Transforming co-treated with Asbestos, Crocidolite] results in decreased response to antineoplastic agent] which results in decreased susceptibility to Cisplatin, in Peritoneum, Epithelial Cells, Cells, Cultured (PMID 24130165)
- [[Antigens, Polyomavirus Transforming co-treated with Asbestos, Crocidolite] results in decreased response to antineoplastic agent] which results in decreased susceptibility to Gemcitabine, in Peritoneum, Epithelial Cells, Cells, Cultured (PMID 24130165)
- Asbestos, Crocidolite results in increased type II pneumocyte differentiation, in Pulmonary Alveoli, Alveolar Epithelial Cells (PMID 26839332)
